Activation of inflammasome requires two signals: signal I is PAMPs or DAMPs close to the cell, sensed by TLRs or NLRs, and activate MAPK or NF-kB signaling pathway, which in turns produces pro-IL-1B and pro-IL-18
Role of Inflammasomes in Kidney Diseases via Both Canonical and Non-canonical Pathways. Huiling Xiang, et al. Front Cell Dev Biol. 2020;8:106. PMC7056742, FIGURE 1

Activation of inflammasome requires two signals: signal I is PAMPs or DAMPs close to the cell, sensed by TLRs or NLRs, and activate MAPK or NF-kB signaling pathway, which in turns produces pro-IL-1β and pro-IL-18. Signal II is K+, H+ or Ca+ efflux, or oxidative stress activation by ROS, or lysosomal rupture, leading to the activation of NLRP3 inflammasome. ASC recruits pro caspase-1, which is then is cleaved into active p20 and p10 fragments, followed by the maturation of IL-1β and IL-18, as well as the cleavage of GSDMD, leading to cell pyroptosis. Both of these signals are called the canonical pathway of inflammation activation. When signal II is mediated by caspase-11/caspase-4, it is called the non-canonical activation pathway of inflammasome.

Possible Homo sapiens genes, matched automatically to the figure's text: NLRP3, MAPK14, MAPK3, MAPK8, MAPK11, MAPK13, MAPK12, MAPK1, MAPK9, MAPK10, MAK, PYCARD, NFKB1, NFKB2, REL, RELA, RELB, IL18, GSDMD
